Menaquinone biosynthesis in Escherichia coli O6:H1 (strain CFT073 / ATCC 700928 / UPEC)

Class: Quinol/quinone metabolism

Member: 1,4-dihydroxy-2-naphthoyl-CoA synthase, gene menB (c2805), UniProt P0ABU1, EC 4.1.3.36
  2-succinylbenzoyl-CoA + H(+) = 1,4-dihydroxy-2-naphthoyl-CoA + H2O [RHEA:26562]
  Cofactors: hydrogencarbonate
  Function: Converts o-succinylbenzoyl-CoA (OSB-CoA) to 1,4-dihydroxy-2-naphthoyl-CoA (DHNA-CoA).
  Evidence for the pathway: by sequence model
Member: o-succinylbenzoate synthase, gene menC (c2804), UniProt Q8FFL4, EC 4.2.1.113
  (1R,6R)-6-hydroxy-2-succinyl-cyclohexa-2,4-diene-1-carboxylate = 2-succinylbenzoate + H2O [RHEA:10196]
  Cofactors: a divalent metal cation
  Evidence for the pathway: by sequence model
Member: 2-succinyl-5-enolpyruvyl-6-hydroxy-3-cyclohexene-1-carboxylate synthase, gene menD (c2808), UniProt Q8FFL1, EC 2.2.1.9
  isochorismate + 2-oxoglutarate + H(+) = 5-enolpyruvoyl-6-hydroxy-2-succinyl-cyclohex-3-ene-1-carboxylate + CO2 [RHEA:25593]
  Cofactors: Mg(2+), Mn(2+), thiamine diphosphate
  Function: Catalyzes the thiamine diphosphate-dependent decarboxylation of 2-oxoglutarate and the subsequent addition of the resulting succinic semialdehyde-thiamine pyrophosphate anion to isochorismate to yield 2-succinyl-5-enolpyruvyl-6-hydroxy-3-cyclohexene-1-carboxylate (SEPHCHC).
  Evidence for the pathway: by sequence model
Member: 2-succinyl-6-hydroxy-2,4-cyclohexadiene-1-carboxylate synthase, gene menH (c2807), UniProt Q8FFL2, EC 4.2.99.20
  5-enolpyruvoyl-6-hydroxy-2-succinyl-cyclohex-3-ene-1-carboxylate = (1R,6R)-6-hydroxy-2-succinyl-cyclohexa-2,4-diene-1-carboxylate + pyruvate [RHEA:25597]
  Function: Catalyzes a proton abstraction reaction that results in 2,5-elimination of pyruvate from 2-succinyl-5-enolpyruvyl-6-hydroxy-3-cyclohexene-1-carboxylate (SEPHCHC) and the formation of 2-succinyl-6-hydroxy-2,4-cyclohexadiene-1-carboxylate (SHCHC).
  Evidence for the pathway: by sequence model

Sub-pathway: menaquinol from 1,4-dihydroxy-2-naphthoate
Step 2 of 2: Ubiquinone/menaquinone biosynthesis C-methyltransferase UbiE, gene ubiE (c4782), UniProt Q8FBJ0, EC 2.1.1.163, 2.1.1.201
  a 2-demethylmenaquinol + S-adenosyl-L-methionine = a menaquinol + S-adenosyl-L-homocysteine + H(+) [RHEA:42640]
  a 2-methoxy-6-(all-trans-polyprenyl)benzene-1,4-diol + S-adenosyl-L-methionine = a 5-methoxy-2-methyl-3-(all-trans-polyprenyl)benzene-1,4-diol + S-adenosyl-L-homocysteine + H(+) [RHEA:28286]
  Function: Methyltransferase required for the conversion of demethylmenaquinol (DMKH2) to menaquinol (MKH2) and the conversion of 2-polyprenyl-6-methoxy-1,4-benzoquinol (DDMQH2) to 2-polyprenyl-3-methyl-6-methoxy-1,4-benzoquinol (DMQH2).
  Evidence for the pathway: by sequence model
